(2E,6E)-farnesyl diphosphate = (+)-beta-barbatene + diphosphate
Rhea reaction RHEA:81463

Left side:
- (2E,6E)-farnesyl diphosphate [2-trans,6-trans-farnesyl diphosphate(3−)]: CHEBI:175763; formula C15H25O7P2, charge -3; SMILES CC(C)=CCC/C(C)=C/CC/C(C)=C/COP(=O)([O-])OP(=O)([O-])[O-]
Right side:
- (+)-beta-barbatene [(+)-β-barbatene]: CHEBI:193086; formula C15H24, charge 0; SMILES C=C1CC[C@]2(C)C[C@H]1[C@]1(C)CCC[C@]21C
- diphosphate [diphosphate(3−)]: CHEBI:33019; formula HO7P2, charge -3; SMILES O=P([O-])([O-])OP(=O)([O-])O
Reaction SMILES (left to right): CC(C)=CCC/C(C)=C/CC/C(C)=C/COP(=O)([O-])OP(=O)([O-])[O-]>>C=C1CC[C@]2(C)C[C@H]1[C@]1(C)CCC[C@]21C.O=P([O-])([O-])OP(=O)([O-])O
Status: approved, chemically balanced.
Cross-references: MetaCyc RXN-8421

Enzymes curated in Swiss-Prot (1 proteins, 1 organisms):
- Arabidopsis thaliana (Mouse-ear cress): BS, Alpha-barbatene synthase (Q4KSH9; physiological direction left-to-right; experimental; PMID:15918888)

Literature: PMID:15918888
